# CREG1 (cellular repressor of E1A stimulated genes 1)

Organism: Homo sapiens
Source: TRRUST v2
Content: regulatory links found by sentence-based text mining and checked by hand

Repressed targets (1):
- HSPA4 (heat shock protein family A (Hsp70) member 4): PMID 9710587
